MANF (mesencephalic astrocyte-derived neurotrophic factor)
Signalling relations curated in SPIKE. Organism: Homo sapiens.

- Interacts with: IKBKE (Y2H) [PMID 17145710, 17353931]